Target: ZSWIM7
Organism: Homo sapiens
Identifier: Q19AV6
Protein name: Zinc finger SWIM domain-containing protein 7

Regulation collected from pathway and interaction resources:
1. FOXP3 (Forkhead box protein P3) regulates transcription of ZSWIM7 [HTRIdb; PMID 20554955]
2. Binding partners, no direction known: SPIDR [HINT, IntAct; PMID 31665741, 33961781]; SWSAP1 [BioGRID, HINT, HuRI, IntAct, Lit-BM-17; PMID 25659377, 21965664, 30836272, 31665741, 33961781, 32296183]

Intercellular roles and location: intracellular